The reperfusion injury signaling kinase (RISK) pathway
Role of Endothelial Cells in Myocardial Ischemia-Reperfusion Injury. Arun K. Singhal, et al. Vasc Dis Prev. 2010;7:1-14. PMC4280830, F3

The reperfusion injury signaling kinase (RISK) pathway. Pharmacological agents, ischemic preconditioning and/or ischemic postconditioning can activate PI3K to precipitate Akt phosphorylation. Akt phosphorylation might prevent opening of the mitochondrial permeability transition pore (MPTP) via endothelial nitric oxide synthase (eNOS). This would be protective because MPTP opening is believed to be an irreversible step toward cell death. CSA, cyclosporine; SFA, sanglifehrin A.

Automatic matches of the figure's words to Homo sapiens gene names (unchecked): AKT1, AKT2, AKT3, ERCC8, CSH1, HSPA9, NOS3, ENO4
